Organism: Homo sapiens
Source: DisGeNet, disease

Members (153):
1. ABCC4, ABCC9, ABI3BP, ACTA2, AKR1B1, AKR1C1, AKR1C2, AKR1C3, ANKH, ANKRD1, ANO4, AREG, ARHGAP28, ARNT, BMP7, BRD8, C1R, CCNE2, CD226, CD55, CFD, CLDN1, CNIH3, CNR1, COPS2, CPM, CXCL14, CYB5A, CYP19A1, CYP26A1, DCSTAMP, DDX5, DEPP1, DICER1, DIO2, DKK1, DUSP1, EGFR, ELAVL1, ENPP1, ERRFI1, ESR2, FAM180A, FBLN1, FBN1, FKBP5, FMO2, FOS, GPX3, GREB1
2. HBEGF, HDAC1, HDAC2, HERC5, HLA-DPB1, HS3ST3B1, HSD17B1, HSD17B2, IDO1, IFIT1, IFNGR1, IGF1, IGFBP1, IGFBP6, IHH, IL15, IL1R1, IL7R, IMPA2, ITGA2, ITGB1, ITGB3BP, ITGB8, KLF13, KLF9, KRAS, LAMB1, LMOD1, LRRK2, LTF, MAOA, MAOB, MED1, MED14, MED16, MED17, MED4, MTA1, MTA2, MYLIP, NCOA1, NCOA6, NCOR1, NDNF, NEDD4L, NEFM, NR1D2, NR2C1, NR2C2, NR2F2
3. NR2F6, NR3C1, NR3C2, NR4A1, NR5A1, NRP1, NTRK3, OLFM4, OSR2, PAPPA, PAX2, PGR, PLA2G2A, PLXNC1, PRL, PRLR, PTGER2, PTGER4, PTGFR, PTGS2, RARB, RASGRP1, RASL11A, RBPJ, RGS4, RORB, RXFP1, SCGB3A1, SELENOP, SLC16A6, SLC1A1, SLC20A1, SLC40A1, SLC7A8, SMPDL3A, SPARCL1, SRD5A1, SRD5A2, SST, STC2, SUCLG2, SULF2, TACSTD2, TAGLN, TGFB2, THRA, TMT1A, TNC, TOB1, TRH
4. TXNIP, UST, VCAN

Category: Endometrioma